Organism: Thermoplasmatales
Source: RegPrecise 3
Regulator type: Transcription factor
Genomes: Thermoplasma acidophilum DSM 1728 (1 genes); Thermoplasma volcanium GSS1 (1 genes); Ferroplasma acidarmanus fer1 (6 genes); Picrophilus torridus DSM 9790 (6 genes)
Most common sites: CTACTAATTCACGAGTAA, TTACTAATATATGAGTAT, TTACTCAAATTTTATATA, TAACTCATAATTAGGTAA, TTACCTAATTATGAGTTA, TAACTCATTTATAAGTAT

Regulated gene orthologs, most conserved first:
- ribT (Predicted riboflavin transporter): 4 of 4 genomes (Ta1287, TVN0303, Faci_03001175, PTO1251)
- arfC (2,5-diamino-6-ribosylamino-4(3H)-pyrimidinone 5'-phosphate reductase): 2 of 4 genomes (Faci_03000281, PTO0710)
- pyrD (Pyrimidine deaminase archaeal predicted (EC 3.5.4.26)): 2 of 4 genomes (Faci_03000280, PTO0711)
- ribB (3,4-dihydroxy-2-butanone 4-phosphate synthase): 2 of 4 genomes (Faci_03000282, PTO0712)
- ribE (Riboflavin synthase archaeal (EC 2.5.1.9)): 2 of 4 genomes (Faci_03000283, PTO0713)
- ribH (6,7-dimethyl-8-ribityllumazine synthase (EC 2.5.1.9)): 2 of 4 genomes (Faci_03000284, PTO0714)

Regulog: RbkR - Thermoplasmatales
Biological process: Riboflavin biosynthesis
Effector: Flavin mononucleotide
Regulator family: [Other]
